Differences and commonalities in TLR4- and FcERI-activated production of proinflammatory cytokines
Endotoxin tolerance in mast cells, its consequences for IgE-mediated signalling, and the effects of BCL3 deficiency. Magdalena Poplutz, et al. Sci Rep. 2017;7:4534. PMC5495797, Figure 7

Differences and commonalities in TLR4- and FcεRI-activated production of proinflammatory cytokines. (a) LPS-induced stimulation of TLR4 in MCs results in activation of the MYD88 pathway. The E3 ligase TRAF6 mediates the activation of the Ser/Thr kinase TAK1, which allows for bifurcation of the signal into the NFκB and MAPK pathways leading to transcription of proinflammatory genes. This is suppressed by inhibition of TAK1 (by Oxo) and IKK-β (by InhIV; CsA inhibits calcineurin, indirectly contributing to suppression of IKK-β, ). (b) Ag-induced crosslinking of the IgE-bound FcεRI leads to NFκB activation mediated by the CARMA1/BCL10/MALT1 complex as well as TRAF6 and TAK1, . In contrast to TLR4 signalling, FcεRI triggering leads to PLCγ/IP3-controlled store-operated Ca2+ influx allowing for dephosphorylation/activation of NFAT by Ca2+/CaM-activated calcineurin. Whereas CsA directly and indirectly inhibits calcineurin and IKK-β, respectively, INCA6 selectively blocks the interaction of calcineurin and NFAT.

Text mining of the figure suggests these Homo sapiens genes: TLR4, BCL10, MALT1, TRAF6, TAB2, TAB3, TNF, MYD88, MAL, LAT
